ITPK1: innate immunity interactions
Curated in InnateDB. Organism: Homo sapiens.

ITPK1 interacts with EGR1 (physical association; ITPK1 dna). chromatin immunoprecipitation assay, prostate cancer cell line, PMID 19032775